ZDB-PUB-100601-6 prickle1b in branchiomotor neuron migration
Organism: Danio rerio
Type: Gene Ontology causal activity model

Activities:
1. activity of prickle1b [mutant phenotype: PMID 20503357]
   is causally upstream of, positive effect (+) step 2 (motor neuron migration) [mutant phenotype: PMID 20503357]
2. motor neuron migration
   ends in: rhombomere 6 [PMID 20503357]
   occurs in: branchiomotor neuron [PMID 20503357]; rhombomere 4 [PMID 20503357]

Gene products: prickle1b